T-box(Asn) regulon
Staphylococcus carnosus subsp. carnosus TM300, RegPrecise 3

Biological process: Amino acid metabolism
Effector: Asn-tRNA
Regulator family: RF00230
Regulog: T-box(Asn) - Staphylococcaceae
Regulator type: RNA regulatory element
Size: 2 genes in 1 operons
Method: comparative genomics reconstruction; positions are relative to the first gene's start codon

Regulated operons:
Operon hisS-aspS
  Element: ATTGAACACAAGAAG... at -186 (score 51.8)
  hisS (Sca_1242): Histidyl-tRNA synthetase (EC 6.1.1.21)
  aspS (Sca_1241): Aspartyl-tRNA synthetase (EC 6.1.1.12)
